Complex: Kcna2-Kcna5 complex
Organism: Rattus norvegicus
Source: CORUM 5.0

Subunits:
- Kcna2
- Kcna5